# nitroarene dioxygenase
EC 1.14.12.23
Class: Oxidoreductases > Acting on paired donors, with incorporation or reduction of molecular oxygen > With NADH or NADPH as one donor, and incorporation of two atoms of oxygen into the other donor
Systematic name: nitrobenzene,NADH:oxygen oxidoreductase (1,2-hydroxylating, nitrite-releasing)
Also called: cnbA (gene name)

Reaction:
  nitrobenzene + NADH + O2 = catechol + nitrite + NAD+

Reactions in KEGG:
  Nitrobenzene + Oxygen + NADH + H+ <=> Catechol + Nitrite + NAD+ (R07706)

Substrates:
  nitrobenzene; NADH; O2

Products:
  catechol; nitrite; NAD+

Pathways:
  Aminobenzoate degradation (map00627)
  Microbial metabolism in diverse environments (map01120)

Comment:
  This enzyme is a member of the naphthalene family of bacterial Rieske non-heme iron dioxygenases. It comprises a multicomponent system, containing a Rieske [2Fe-2S] ferredoxin, an NADH-dependent flavoprotein reductase (EC 1.18.1.3, ferredoxin---NAD+ reductase), and an alpha3beta3 oxygenase. The enzyme forms of a cis-dihydroxylated product that spontaneously rearranges to form a catechol with accompanying release of nitrite. It can typically act on many different nitroaromatic compounds, including chlorinated species. Enzymes found in different strains may have different substrate preferences. Requires Fe2+.

Orthologs:
  naphthalene 1,2-dioxygenase subunit beta (nahAd, ndoC, K14580)
  naphthalene 1,2-dioxygenase subunit alpha (nahAc, ndoB, K14579)

History:
  EC 1.14.12.23 created 2015

References:
  Parales JV et al. Enzyme specificity of 2-nitrotoluene 2,3-dioxygenase from Pseudomonas sp. strain  JS42 is determined by the C-terminal region of the alpha subunit of the oxygenase component. J Bacteriol 180:1194-9 (1998) PMID:9495758
  Lessner DJ et al. Molecular characterization and substrate specificity of nitrobenzene dioxygenase from Comamonas sp. strain JS765. Appl Environ Microbiol 68:634-41 (2002) PMID:11823201
  Liu H et al. Patchwork assembly of nag-like nitroarene dioxygenase genes and the 3-chlorocatechol degradation cluster for evolution of the 2-chloronitrobenzene catabolism pathway in Pseudomonas stutzeri ZWLR2-1. Appl Environ Microbiol 77:4547-52 (2011) PMID:21602392
  Singh D et al. Expression, purification and substrate specificities of 3-nitrotoluene dioxygenase from Diaphorobacter sp. strain DS2. Biochem Biophys Res Commun 445:36-42 (2014) PMID:24491551
